RECON1: Vitamin B6 Metabolism
Organism: Homo sapiens
9 reactions and 4 genes.

1. Hypothetical enyme (HYPOE), EC 3.1.3.74
   H2O + Pyridoxamine 5'-phosphate => Phosphate + Pyridoxamine  (cytosol)
   Genes: PDXP

2. Pyridoxamine kinase (PYDAMK), EC 2.7.1.35
   ATP + Pyridoxamine => ADP + H+ + Pyridoxamine 5'-phosphate  (cytosol)
   Genes: PDXK

3. Pyridoxamine 5'-phosphate oxidase (PYAM5PO), EC 1.4.3.5
   H2O + O2 + Pyridoxamine 5'-phosphate <=> Hydrogen peroxide + Ammonium + Pyridoxal 5'-phosphate  (cytosol)
   Genes: PNPO

4. Pyridoxine 5'-phosphate oxidase (PDX5POi), EC 1.4.3.5
   O2 + Pyridoxine 5'-phosphate <=> Hydrogen peroxide + Pyridoxal 5'-phosphate  (cytosol)
   Genes: PNPO

5. Pyridoxal 5-phosphate phosphatase (PYDXPP), EC 3.1.3.74
   H2O + Pyridoxal 5'-phosphate => Phosphate + Pyridoxal  (cytosol)
   Genes: PDXP

6. Pyridoxal dehydrogenase (PYDXDH), EC 1.2.3.8
   H2O + O2 + Pyridoxal => 4-Pyridoxate + Hydrogen peroxide  (cytosol)
   Genes: AOX1

7. Pyridoxal kinase (PYDXK), EC 2.7.1.35
   ATP + Pyridoxal => ADP + H+ + Pyridoxal 5'-phosphate  (cytosol)
   Genes: PDXK

8. Pyridoxine 5-phosphate phosphatase (PDXPP), EC 3.1.3.74
   H2O + Pyridoxine 5'-phosphate => Phosphate + Pyridoxine  (cytosol)
   Genes: PDXP

9. Pyridoxine kinase (PYDXNK), EC 2.7.1.35
   ATP + Pyridoxine => ADP + H+ + Pyridoxine 5'-phosphate  (cytosol)
   Genes: PDXK

Genes: PDXP, PNPO, PDXK, AOX1